HIV pathogenesis and T-cell signaling by HIV-1 Nef
Modulation of HIV pathogenesis and T-cell signaling by HIV-1 Nef. Shailendra K Saxena, et al. Future Virol. ;7(6):609-620. PMC3404840, Figure 1

HIV-1 Nef promotes viral replication and viral survival by hijacking host cell machinery to achieve immune evasion and anti-apoptosis.(A) HIV infection activates the two main pathways of cell death in lymphocytes: activation-induced cell death through the TNF family of death receptors; and activated T-cell autonomous death through Bcl-2-related proteins and mitochondria. Host apoptosis signals – ‘inside in’ (HIV replication initiating viral particle attack) and ‘outside in’ (FasL–Fas and membrane-bound TNF-α–TNFR2 ligations) – cause cell death before the viral lifecycle is completed. Both forms of apoptosis signaling are blocked by Nef, and in addition, Nef controls cell death in the host by phosphorylation of p53 and by promoting the upregulation of FasL and the downregulation of MHC class I (not shown) that forces the cytotoxic T lymphocyte into an apoptotic pathway and prevents the recognition of Nef-infected cells.(B) Activation of the TCR cascade by Nef requires a costimulus activation signal (through dendritic cells) to initiate a signal strong enough to stimulate viral replication.P: Phosphate; TCR: T-cell receptor.

Text mining of the figure suggests these Homo sapiens genes: CD4, FAS, CXCR4, CCR5, FADD, DAXX, TRADD, TRAF1, TRAF2
